Organism: Baumannia cicadellinicola subsp. Homalodisca coagulata

Sub-pathway: N-acetyl-alpha-D-glucosamine 1-phosphate from alpha-D-glucosamine 6-phosphate (route II)
Step 2 of 2: Bifunctional protein GlmU, gene glmU (BCI_0139), UniProt Q1LTV6, EC 2.7.7.23, 2.3.1.157
  alpha-D-glucosamine 1-phosphate + acetyl-CoA = N-acetyl-alpha-D-glucosamine 1-phosphate + CoA + H(+) [RHEA:13725]
  N-acetyl-alpha-D-glucosamine 1-phosphate + UTP + H(+) = UDP-N-acetyl-alpha-D-glucosamine + diphosphate [RHEA:13509]
  Cofactors: Mg(2+)
  Location: Cytoplasm
  Evidence for the pathway: by sequence model

Sub-pathway: UDP-N-acetyl-alpha-D-glucosamine from N-acetyl-alpha-D-glucosamine 1-phosphate
Step 1 of 1: Bifunctional protein GlmU, gene glmU (BCI_0139), UniProt Q1LTV6, EC 2.7.7.23, 2.3.1.157
  alpha-D-glucosamine 1-phosphate + acetyl-CoA = N-acetyl-alpha-D-glucosamine 1-phosphate + CoA + H(+) [RHEA:13725]
  N-acetyl-alpha-D-glucosamine 1-phosphate + UTP + H(+) = UDP-N-acetyl-alpha-D-glucosamine + diphosphate [RHEA:13509]
  Cofactors: Mg(2+)
  Location: Cytoplasm
  Evidence for the pathway: by sequence model

Pathway: UDP-N-acetyl-alpha-D-glucosamine biosynthesis (nucleotide-sugar biosynthesis) in Baumannia cicadellinicola subsp. Homalodisca coagulata.
